PAPSS1 (3-phosphoadenosine 5-phosphosulfate synthase 1)
Signalling relations curated in SPIKE. Organism: Homo sapiens.

- Upstream: CREB1 activates (+) PAPSS1 by transcription regulation. CREB1 TF target genes [Sherman 2010, PMID 20864035]
- Interacts with: EEF1A1 (IP) [PMID 16169070]; PPP1R16A (IP) [PMID 16169070]; UNC119 (IP) [PMID 16169070]; CCR5 (Y2H) [PMID 17145710]